Capsule biosynthesis and degradation

Organism: Bacillus subtilis 168
Source: SubtiWiki functional category

Parent categories: Cellular processes > Cell envelope and cell division

Genes and their functions:
- capA (BSU_35880): capsular polyglutamate biosynthesis
   product: gamma-polyglutamate transporter
- capB (BSU_35900): capsule synthesis
   product: poly-gamma-glutamate synthetase
   reaction: synthesis of poly-gamma-glutamate from L-Glu [PMID 11751809]
- capC (BSU_35890): capsule synthesis
- capE (BSU_35870): capsule synthesis
   reaction: stimulates poly-gamma-glutamate production in the presence of zinc [PMID 20812257]; also involved in extra-chromosomal DNA maintenance [PMID 23583563, 21357437]
   localization: cell membrane [PMID 23583563]
- ggt (BSU_18410): degradation of poly-glutamate capsules
   product: gamma-glutamyltransferase
   EC: 2.3.2.2
   reaction: α-amino acid + N-terminal (5-L-glutamyl)-[peptide] => 5-L-glutamyl amino acid + N-terminal L-α-aminoacyl-[peptide] (according to UniProt); glutathione + H2O => L-cysteinylglycine + L-glutamate (according to UniProt); S-substituted glutathione + H2O => S-substitued L-cysteinylglycine + L-glutamate (according to UniProt)
   localization: extracellular (signal peptide) [PMID 18957862]
- pgdS (BSU_35860): polyglutamic acid degradation
   product: gamma-DL-glutamyl hydrolase
   localization: extracellular (signal peptide) [PMID 18957862]
- pghB (BSU_12480): polyglutamate degradation
   product: phage-derived gamma polyglutamic acid hydrolase
   reaction: hydrolysis of polyglutamic acid [PMID 26158264]
- pghC (BSU_17270): polyglutamic acid degradation
   product: phage-derived gamma polyglutamic acid hydrolase
   reaction: hydrolysis of polyglutamic acid [PMID 26158264]
   localization: cell membrane (according to UniProt)
- pghL (BSU_17820): polyglutamic acid degradation
   product: phage-derived gamma polyglutamic acid hydrolase
   reaction: hydrolysis of polyglutamic acid [PMID 26158264]
   localization: cell membrane (according to UniProt)
- pghZ (BSU_20460): polyglutamic acid degradation
   product: phage-derived gamma polyglutamic acid hydrolase
   reaction: hydrolysis of polyglutamic acid [PMID 26158264]
